Zdhhc23 (MGI:MGI:2685625)
GO-CAM causal activity model. Organism: Mus musculus.

Annotated activities:
- Zdhhc23 acts causally upstream of or within protein localization to plasma membrane [mutant phenotype: PMID 22399288]
- Zdhhc23 acts causally upstream of or within protein palmitoylation [mutant phenotype: PMID 22399288]